MNXR108480: 3-hydroxytetradecane-1,3,4-tricarboxylate 2-oxoglutarate-lyase (CoA-acylating)

Reaction: dodecanoyl-CoA (MNXM1092909) + 2-oxoglutarate (MNXM1368744) + H2O (WATER) = H(+) (MNXM1) + (3S,4S)-3-hydroxytetradecane-1,3,4-tricarboxylate (MNXM4179) + CoA (MNXM727276)
Mass and charge balanced.
Compounds:
- dodecanoyl-CoA (MNXM1092909; chebi:57375), C33H54N7O17P3S, charge -4, SMILES CCCCCCCCCCCC(=O)SCCNC(=O)CCNC(=O)[C@H](O)C(C)(C)COP(=O)([O-])OP(=O)([O-])OC[C@H]1O[C@@H](N2C=NC3=C2N=CN=C3N)[C@H](O)[C@@H]1OP(=O)([O-])[O-]
- 2-oxoglutarate (MNXM1368744; chebi:16810), C5H4O5, charge -2, SMILES O=C([O-])CCC(=O)C(=O)[O-]
- H2O (WATER; mnx:WATER), H2O, charge 0, SMILES [H]O[H]
- H(+) (MNXM1; mnx:PROTON), H, charge 1, SMILES [H+]
- (3S,4S)-3-hydroxytetradecane-1,3,4-tricarboxylate (MNXM4179; chebi:57435), C17H27O7, charge -3, SMILES CCCCCCCCCC[C@H](C(=O)[O-])[C@@](O)(CCC(=O)[O-])C(=O)[O-]
- CoA (MNXM727276; chebi:57287), C21H32N7O16P3S, charge -4, SMILES CC(C)(COP(=O)([O-])OP(=O)([O-])OC[C@H]1O[C@@H](N2C=NC3=C2N=CN=C3N)[C@H](O)[C@@H]1OP(=O)([O-])[O-])[C@@H](O)C(=O)NCCC(=O)NCCS
EC numbers: 2.3.3.4 (decylhomocitrate synthase)

The same reaction in each source database:
- KEGG R03859 (3-hydroxytetradecane-1,3,4-tricarboxylate 2-oxoglutarate-lyase (CoA-acylating)): (3S,4S)-3-Hydroxytetradecane-1,3,4-tricarboxylate + CoA <=> Lauroyl-CoA + H2O + 2-Oxoglutarate
- MetaCyc DECYLHOMOCITRATE-SYNTHASE-RXN: lauroyl-CoA + 2-oxoglutarate + H2O = H+ + 3-hydroxytetradecane-1,3,4-tricarboxylate + coenzyme A
- Rhea 10364: dodecanoyl-CoA + 2-oxoglutarate + H2O = (3S,4S)-3-hydroxytetradecane-1,3,4-tricarboxylate + CoA + H(+)
- ModelSEED rxn02721 (3-Hydroxytetradecane-1,3,4-tricarboxylate 2-oxoglutarate-lyase (CoA-acylating); (CoA-acylating); 2-decylhomocitrate synthase; 3-Hydroxytetradecane-1,3,4-tricarboxylate 2-oxoglutarate-lyase; 3-hydroxytetradecane-1,3,4-tricarboxylate 2-oxoglutarate-lyase (CoA-acylating); R03859; decylhomocitrate synthase; dodecanoyl-CoA:2-oxoglutarate C-dodecanoyltransferase (thioester-hydrolysing, 1-carboxyundecyl-forming)): CoA + H+ + (3S,4S)-3-Hydroxytetradecane-1,3,4-tricarboxylate = H2O + 2-Oxoglutarate + Lauroyl-CoA
